A compound

Properties
- Formula: C6H6N2O3
- Exact mass: 154.0378
- Mol weight: 154.1234

Reactions
- L-Histidine + 2-Oxoglutarate <=> this compound + L-Glutamate (R01161, EC 2.6.1.38)
- (S)-3-(Imidazol-5-yl)lactate + NAD+ <=> this compound + NADH + H+ (R04185, EC 1.1.1.111)
- (S)-3-(Imidazol-5-yl)lactate + NADP+ <=> this compound + NADPH + H+ (R04186, EC 1.1.1.111)
- this compound <=> Imidazole-4-acetaldehyde + CO2 (R04874)
- this compound + NADH + H+ <=> Imidazole lactate + NAD+ (R04876)

Pathways
- Histidine metabolism (map00340)
- Metabolic pathways (map01100)

This compound is Imidazol-5-yl-pyruvate.
KEGG compound C03277
Also called: 3-(Imidazol-5-yl)pyruvate; Imidazole pyruvate; Imidazole pyruvic acid

Cross-references
- PubChem: 6136
- ChEBI: 17406
- 3DMET: B00573
- NIKKAJI: J467.750A
